bone remodeling

Organism: Homo sapiens
Source: BioCarta (as imported by the Pathway Interaction Database) ranklpathway

Outcomes:
- protein ubiquitination: activated by: IKKs {active}
- osteoclast differentiation: activated by: NF-kappa-B {form 2}
- osteoclast differentiation: activated by: FRA1 (FOSL1) {active}
- osteoclast differentiation: activated by: FRA2 (FOSL2) {active}

Steps (the source gives no order; links and order are inferred where one step's product is used by another):

Step 1. Complex assembly
Reaction: RANKL (TNFSF11) + RANK (TNFRSF11A) => RANKL/RANK
Where:
  RANKL/RANK = complex of RANKL (TNFSF11), RANK (TNFRSF11A)
Followed by: step 2, step 9

Step 2.
Reaction: c-FOS => c-FOS {active}
Takes place in: cytoplasm
Enzyme or catalyst: RANKL/RANK
Inhibitors (-): ISGF3 (IRF9) {active}
Followed by: step 3, step 7, step 8

Step 3. Transport
Reaction: c-FOS {active} [cytoplasm] => c-FOS {active} [nucleus]
Followed by: step 4

Step 4. Gene expression
Product: IFN-beta (IFNB1)
Takes place in: extracellular region
Activated by: c-FOS {active} [nucleus]
Followed by: step 5

Step 5. Complex assembly
Reaction: IFNAR1/IFNAR2 + IFN-beta (IFNB1) [extracellular region] => IFN-beta/IFNAR1/IFNAR2
Where:
  IFNAR1/IFNAR2 = complex of IFNAR1, IFNAR2
  IFN-beta/IFNAR1/IFNAR2 = complex of IFN-beta (IFNB1), IFNAR1, IFNAR2
Followed by: step 6

Step 6.
Reaction: ISGF3 (IRF9) => ISGF3 (IRF9) {active}
Enzyme or catalyst: IFN-beta/IFNAR1/IFNAR2
Followed by: step 2

Step 7.
Reaction: FRA1 (FOSL1) => FRA1 (FOSL1) {active}
Enzyme or catalyst: c-FOS {active} [cytoplasm]
Followed by: osteoclast differentiation

Step 8.
Reaction: FRA2 (FOSL2) => FRA2 (FOSL2) {active}
Enzyme or catalyst: c-FOS {active} [cytoplasm]
Followed by: osteoclast differentiation

Step 9.
Reaction: TRAF6 => TRAF6 {active}
Enzyme or catalyst: RANKL/RANK
Followed by: step 10, step 11

Step 10.
Reaction: IKKs => IKKs {active}
Enzyme or catalyst: TRAF6 {active}
Where:
  IKKs = any of IKK-beta (IKBKB), IKK-alpha (CHUK), IKK3 (IKBKG)
  IKKs {active} = any of IKK-beta (IKBKB), IKK-alpha (CHUK), IKK3 (IKBKG)
Followed by: protein ubiquitination

Step 11.
Reaction: JNK (MAPK8) => JNK (MAPK8) {active}
Enzyme or catalyst: TRAF6 {active}

Step 12. Transport
Reaction: NF-kappa-B {form 2} [cytoplasm] => NF-kappa-B {form 2} [nucleus]
Where:
  NF-kappa-B {form 2} = complex of p50, RELA
Followed by: osteoclast differentiation

Participating genes (15): CHUK, FOS, FOSL1, FOSL2, IFNAR1, IFNAR2, IFNB1, IKBKB, IKBKG, IRF9, MAPK8, RELA, TNFRSF11A, TNFSF11, TRAF6